Ortholog: protein hugin
KEGG ortholog K28246
Symbol: HUG

[Functional classification]
KEGG Orthology (KO) > Brite Hierarchies > Protein families: signaling and cellular processes > Cytokines and neuropeptides
Cytokines and neuropeptides > Neuropeptides > Unclassified

[Genes in model organisms]
Drosophila melanogaster (fruit fly): Hug

[Cross-references]
GO: 0016084 0071855

[References]
Meng X et al. The Drosophila hugin gene codes for myostimulatory and ecdysis-modifying neuropeptides. Mech Dev 117:5-13 (2002) PMID:12204246
Park Y et al. Identification of G protein-coupled receptors for Drosophila PRXamide peptides, CCAP, corazonin, and AKH supports a theory of ligand-receptor coevolution. Proc Natl Acad Sci U S A 99:11423-8 (2002) PMID:12177421
